Terpendole G (cpd31205) in ModelSEED biochemistry

formula C28H37NO4, charge 0, mass 451.2723; SMILES CC(C)(O)[C@@H]1C[C@@H](O)[C@]2(C=O)[C@H](CC[C@@]3(C)[C@H]2CC[C@H]2Cc4c([nH]c5ccccc45)[C@@]23C)O1; InChIKey BKWWGNDKMSPYIS-KYYKPQATSA-N

KEGG C20586; MetaCyc CPD-17194

Formed in:
- Paspaline B => Terpendole G (rxn40191)
- Terpendole E => Terpendole G (rxn40212)
- Terpendole B => Terpendole G (rxn40213)
- O2 + Reduced flavin + terpendole F <=> 2 H2O + H+ + Flavin + Terpendole G (rxn44319)
Consumed in:
- O2 + Reduced flavin + Terpendole G <=> H2O + Formate + 2 H+ + Flavin + terpendole B (rxn41970)